Blockade interlukin (IL)-11/IL-11R signal relieves chemotherapy drug resistance in gastric cancer
Cancer-Associated Fibroblasts Promote the Chemo-resistance in Gastric Cancer through Secreting IL-11 Targeting JAK/STAT3/Bcl2 Pathway. Jun Ma, et al. Cancer Res Treat. 2019 Jan;51(1):194-210. PMC6333970, Fig. 5

Blockade interlukin (IL)-11/IL-11R signal relieves chemotherapy drug resistance in gastric cancer. (A) The mean tumor volume of NOD-SCID mice bearing SGC7901 cells implants in phosphate buffered saline (PBS), doxorubicin, ruxolitinib, or doxorubicin combing ruxolitinib (left); the long-term survival of tumor bearing mice treated with PBS, doxorubicin, ruxolitinib, or doxorubicin combing ruxolitinib (right). Eto, etoposide; Dox, doxorubicin. (B) The mean tumor volume of NOD-SCID mice bearing SGC7901 cells implants in PBS, etoposide, ruxolitinib, or etoposide combing ruxolitinib (left); the long-term survival of tumor bearing mice treated with PBS, etoposide, ruxolitinib, or etoposide combing ruxolitinib (right). (C) The mean tumor volume of NOD-SCID mice bearing SGC7901 cells implants in PBS, DDP, ruxolitinib, or DDP combing ruxolitinib (left); the long-term survival of tumor bearing mice treated with PBS, DDP, ruxolitinib, or DDP combing ruxolitinib (right). (D) The mean tumor volume of NOD-SCID mice bearing SGC7901 cells injected with rhIL-11 and then treated with PBS, doxorubicin, ruxolitinib, or doxorubicin combing ruxolitinib (left); the long-term survival of NOD-SCID mice bearing SGC7901 cells injected with rhIL-11 (2.5 μg/kg) and then treated with PBS, doxorubicin, ruxolitinib, or doxorubicin combing ruxolitinib (right). (E) The mean tumor volume of NOD-SCID mice bearing SGC7901 cells injected with rhIL-11 (2.5 μg/kg) and then treated with PBS, etoposide, ruxolitinib, or etoposide combing ruxolitinib (left); the long-term survival of NOD-SCID mice bearing SGC7901 cells injected with rhIL-11 and then treated with PBS, etoposide, ruxolitinib, or etoposide combing ruxolitinib (right). (F) The mean tumor volume of NOD-SCID mice bearing SGC7901 cells injected with rhIL-11 (2.5 μg/kg) and then treated with PBS, DDP, ruxolitinib, or DDP combing ruxolitinib (left); the long-term survival of NOD-SCID mice bearing SGC7901 cells injected with rhIL-11 and then treated with PBS, DDP, ruxolitinib, or DDP combing ruxolitinib (right). (G) The schematic diagram of drug resistance development induced by IL-11 in gastric cancer cells. The data was presented as the mean±standard error of mean from three independent experiments. **p < 0.01, ***p < 0.001.

Text mining of the figure suggests these Homo sapiens genes: BCL2, JAK1, RUNX1T1, IL11, STAT3, TIMM8A, JAK3, JAK2, TYK2
